Pathway figure: Schematic plots illustrate the signaling mechanism of various adipokines in intervertebral disc cells
Paper: Roles of organokines in intervertebral disc homeostasis and degeneration. Yuxin He, et al. Front Endocrinol (Lausanne). 2024;15(NA). PMC10963452, F2
Possible Homo sapiens genes, matched automatically to the figure's text: LEPR, RHOA, JAK2, STAT3, APPL1, CMKLR1, ADIPOR1, ADIPOR2, MYD88, CTNNB1, C6, SIRT1

Caption: Schematic plots illustrate the signaling mechanism of various adipokines in intervertebral disc cells. Leptin, binding to LepR, activates JAK-2/STAT-3, MAPK, ERK1/2, RhoA/ROCK/LIMK/Cofilin-2 pathways, promoting disc degeneration. Adiponectin, binding to AdipoR1/2, activates AMPK, inhibiting the NF-κB pathway to exert a protective effect. Progranulin activates TNFR1/2, inhibiting NF-κB, ERK1/2, and Wnt/β-catenin pathways, providing a protective effect. Resistin, binding to TLR-4, inhibits NF-κB or MAPK pathways, exhibiting a protective effect. Chemerin, binding to CMKLR1 or TLR-4, activates the NF-κB pathway, promoting disc degeneration. Visfatin, binding to Insulin receptors (InsulinR) or TLR-4, activates JNK, MAPK, ERK1/2, and NF-κB pathways, promoting disc degeneration. However, the intracellular NAMPT activity of Visfatin delivered by Adipo-sEV could promote NAD+ biogenesis and SIRT activity, exerting a protective effect. Omentin-1 activates PI3K/Akt and SIRT1 pathways, providing a protective effect, though its receptor remains incompletely understood. Graphic elements were created using biorender.com
